Pyruvate fermentation to lactate in Streptococcus thermophilus (strain ATCC BAA-250 / LMG 18311)

Class: Fermentation

Sub-pathway: (S)-lactate from pyruvate
Step 1 of 1: L-lactate dehydrogenase, gene ldh (stu1280), UniProt Q5M3T6, EC 1.1.1.27
  (S)-lactate + NAD(+) = pyruvate + NADH + H(+) [RHEA:23444]
  Regulation: Allosterically activated by fructose 1,6-bisphosphate (FBP).
  Location: Cytoplasm
  Function: Catalyzes the conversion of lactate to pyruvate.
  Evidence for the pathway: by sequence model
